Automatic matches of the figure's words to Homo sapiens gene names (unchecked): PTH, NHERF1, RGS14, SGK1, FGF23
Automatic matches of the figure's words to Mus musculus gene names (unchecked): Pth, Nherf1, Rgs14, Sgk1, Fgf23

Caption: Working model for RGS14 regulation of hormone-sensitive phosphate uptake by human proximal tubule kidney cells. NHERF1 binding to NPT2A stabilizes the NHERF1–NPT2A complex at the plasma membrane to facilitate phosphate uptake. PTH and FGF23 each negatively regulate NPT2A phosphate uptake. PTH acting through the PTHR–Gs-cAMP–PKA pathway phosphorylates NHERF1 causing it to dissociate from NPT2A and block phosphate uptake. Similarly, FGF23 acting through the FGFR1c/αKLOTHO receptor–ERK–SGK1 pathway phosphorylates NHERF1 to uncouple it from NPT2A and also block phosphate uptake. Human RGS14, via its PDZ motif, binds directly to the PDZ2 domain of NHERF1 to stabilize the NHERF1–NPT2A complex, thus blocking PTH and FGF23 actions and inhibiting phosphate uptake. ERK, extracellular signal–regulated kinase; FGF23, fibroblast growth factor 23; NHERF1, sodium hydrogen exchanger regulatory factor-1; NPT2A, sodium phosphate cotransporter 2a; PTH, parathyroid hormone; RGS14, regulator of G protein signaling 14; SGK1, serum and glucocorticoid-regulated kinase 1.
Paper: RGS14 regulates PTH- and FGF23-sensitive NPT2A-mediated renal phosphate uptake via binding to the NHERF1 scaffolding protein. Peter A. Friedman, et al. J Biol Chem. 2022 May;298(5):101836. PMC9035407, F10
Pathway figure: RGS14 regulates PTH- and FGF23-sensitive NPT2A-mediated renal phosphate uptake via binding to the NHERF1 scaffolding protein
